Glycine Serine and Threonine Metabolism in Mycobacterium tuberculosis H37Rv
Subsystem of OptFlux repository model iNJ661m, a genome-scale metabolic model of Mycobacterium tuberculosis H37Rv. It holds 16 reactions and 16 genes.

reaction | equation | compartment | EC | gene rule | PMID
aspartate kinase | L-Aspartate + ATP <=> 4-Phospho-L-aspartate + ADP | cytoplasm | 2.7.2.4 | ask | -
aspartate semialdehyde dehydrogenase | L-Aspartate-4-semialdehyde + Nicotinamide-adenine-dinucleotide-phosphate + Phosphate <=> 4-Phospho-L-aspartate + H + Nicotinamide-adenine-dinucleotide-phosphate-reduced | cytoplasm | 1.2.1.11 | asd | -
homoserine dehydrogenase NADPH | L-Homoserine + Nicotinamide-adenine-dinucleotide-phosphate <=> L-Aspartate-4-semialdehyde + H + Nicotinamide-adenine-dinucleotide-phosphate-reduced | cytoplasm | 1.1.1.3 | thrA | -
homoserine dehydrogenase NADH | L-Homoserine + Nicotinamide-adenine-dinucleotide <=> L-Aspartate-4-semialdehyde + H + Nicotinamide-adenine-dinucleotide-reduced | cytoplasm | - | thrA | -
glycine cleavage system lipoamide irreversible | S-aminomethyldihydrolipoamide + 5-6-7-8-Tetrahydrofolate => Dihydrolipoamide + 5-10-Methylenetetrahydrofolate + Ammonium | cytoplasm | 2.1.2.10 | gcvT | -
glycerate kinase | ATP + R-Glycerate => 3-Phospho-D-glycerate + ADP + H | cytoplasm | 2.7.1.31 | Rv2205c | -
phosphoglycerate dehydrogenase | 3-Phospho-D-glycerate + Nicotinamide-adenine-dinucleotide => 3-Phosphohydroxypyruvate + H + Nicotinamide-adenine-dinucleotide-reduced | cytoplasm | 1.1.1.95 | serA2 or serA1 | -
phosphoserine transaminase | 3-Phosphohydroxypyruvate + L-Glutamate => 2-Oxoglutarate + O-Phospho-L-serine | cytoplasm | 2.6.1.52 | serC | -
O Phospho 4 hydroxy L threonine2 oxoglutarate aminotransferase | L-Glutamate + 2-Oxo-3-hydroxy-4-phosphobutanoate <=> 2-Oxoglutarate + O-Phospho-4-hydroxy-L-threonine | cytoplasm | 2.6.1.52 | serC | -
phosphoserine phosphatase L serine | H2O + O-Phospho-L-serine => Phosphate + L-Serine | cytoplasm | 3.1.3.3 | serB1 or serB2 | -
glycine hydroxymethyltransferase | L-Serine + 5-6-7-8-Tetrahydrofolate => Glycine + H2O + 5-10-Methylenetetrahydrofolate | cytoplasm | - | glyA1 or glyA2 | -
glycine cleavage complex | Glycine + H + Lipoylprotein => S-Aminomethyldihydrolipoylprotein + CO2 | cytoplasm | 1.4.4.2 | gcvB | -
glycine cleavage complex | S-Aminomethyldihydrolipoylprotein + 5-6-7-8-Tetrahydrofolate => Dihydrolipolprotein + 5-10-Methylenetetrahydrofolate + Ammonium | cytoplasm | 2.1.2.10 | gcvT | -
homoserine kinase | ATP + L-Homoserine => ADP + H + O-Phospho-L-homoserine | cytoplasm | 2.7.1.39 | thrB | -
threonine synthase | H2O + O-Phospho-L-homoserine => Phosphate + L-Threonine | cytoplasm | 4.2.3.1 | thrC | -
D serine deaminase | D-Serine => Ammonium + Pyruvate | cytoplasm | 4.3.1.18 | sdaA | -

Genes: asd, ask, gcvT, gcvB, glyA1, glyA2, Rv2205c, thrA, thrB, serC, serA2, serA1, serB1, serB2, sdaA, thrC